Relations of Homo sapiens 5-hydroxykynurenine in Recon X, through Pathway Commons
These relations were computed from reaction records, so a cited paper may support only one of the underlying steps.

5-hydroxykynurenine is used to produce 5-hydroxykynurenamine.